EC 2.4.99.28 (BRENDA)

Protein in Escherichia coli: studied in [Nakagawa 1984]
Substrates and products in Escherichia coli: [GlcNAc-(1-4)-Mur2Ac(oyl-L-Ala-gamma-D-Glu-L-Lys-D-Ala-D-Ala)]n-diphosphoundecaprenol + GlcNAc-(1-4)-Mur2Ac(oyl-L-Ala-gamma-D-Glu-L-Lys-D-Ala-D-Ala)-diphosphoundecaprenol -> [GlcNAc-(1-4)-Mur2Ac(oyl-L-Ala-gamma-D-Glu-L-Lys-D-Ala-D-Ala)]n+1-diphosphoundecaprenol + undecaprenyl diphosphate [Nakagawa 1984]
Metals and ions in Escherichia coli: Mg2+ (slight stimulation) [Nakagawa 1984]; no divalent cation requirement [Nakagawa 1984]
Activators (+) in Escherichia coli: benzylpenicillin (stimulation, in the presence of 15% methanol, not at higher methanol concentrations or in the presence of deoxycholate) [Nakagawa 1984]; Dimethylsulfoxide (activation, in the absence of methanol, inhibits in the presence of 0.05% sarkosyl) [Nakagawa 1984]; EDTA (stimulation in the presence of high concentrations of methanol and detergents) [Nakagawa 1984]; Imipenem (stimulation, in the presence of 15% methanol, not at higher methanol concentrations or in the presence of deoxycholate) [Nakagawa 1984]; no activation by cephalexin, nocardicin A or mecillinam [Nakagawa 1984]; Sarkosyl (activation) [Nakagawa 1984]; Sodium 1,2-cyclohexanediamine-N,N,N',N'-tetraacetic acid (stimulation in the presence of high concentrations of methanol and detergents) [Nakagawa 1984]; sodium deoxycholate (0.05-0.1%, activation) [Nakagawa 1984]; Triton X-100 (activation, 0.05%) [Nakagawa 1984]; Triton X-100 (inhibits at 0.1%) [Nakagawa 1984]
Inhibitors (-) in Escherichia coli: Ca2+ [Nakagawa 1984]; Co2+ [Nakagawa 1984]; Dimethylsulfoxide (in the presence of 0.05% N-lauroylsarcosine) [Nakagawa 1984]; EDTA (in the absence of detergents, stimulates in the presence of high concentrations of methanol and detergents) [Nakagawa 1984]; enramycin [Nakagawa 1984]; Fe2+ [Nakagawa 1984]; macarbomycin [Nakagawa 1984]; Mn2+ [Nakagawa 1984]; Moenomycin [Nakagawa 1984]; Ni2+ [Nakagawa 1984]; Sodium 1,2-cyclohexanediamine-N,N,N',N'-tetraacetic acid (in the absence of detergents, stimulates in the presence of high concentrations of methanol and detergents) [Nakagawa 1984]; sodium deoxycholate (in the presence of methanol, inhibits at 0.5%) [Nakagawa 1984]; Triton X-100 (inhibits at 0.1%) [Nakagawa 1984]; Vancomycin [Nakagawa 1984]; Zn2+ [Nakagawa 1984]
Localisation in Escherichia coli: membrane [Nakagawa 1984]
Subunits in Escherichia coli: x * 90000, Escherichia coli penicillin binding protein 1B alpha, beta or gamma [Nakagawa 1984]
Molecular weight in Escherichia coli: 90000 Da (x * 90000, Escherichia coli penicillin binding protein 1B alpha, beta or gamma) [Nakagawa 1984]
pH optimum in Escherichia coli: 7-9 (broad, in the presence of 0.1% deoxycholate) [Nakagawa 1984]; 8.5 (Tris-HCl buffer without deoxycholate) [Nakagawa 1984]
Temperature optimum in Escherichia coli: 37 °C [Nakagawa 1984]
Temperature range in Escherichia coli: 20-45 °C (about 60% of maximal activity at 20°C and about half-maximal activity at 45°C) [Nakagawa 1984]
Thermal stability in Escherichia coli: 60 °C (up to 87% loss of activity within 10 min) [Nakagawa 1984]
Storage in Escherichia coli: -80°C, in concentrated PEG 6000 solution, stable for several months [Nakagawa 1984]
Cloning in Escherichia coli: Escherichia coli structural gene mrcB, recloned from plasmid pLC19-19 to high copy number plasmid pBr322, yielding plasmid pTM13 [Nakagawa 1984]
Purification in Escherichia coli: 3 isozymes [Nakagawa 1984]

Protein in Escherichia coli JA200/pLC19-19: studied in [Nakagawa 1984]
Substrates and products in Escherichia coli JA200/pLC19-19: [GlcNAc-(1-4)-Mur2Ac(oyl-L-Ala-gamma-D-Glu-L-Lys-D-Ala-D-Ala)]n-diphosphoundecaprenol + GlcNAc-(1-4)-Mur2Ac(oyl-L-Ala-gamma-D-Glu-L-Lys-D-Ala-D-Ala)-diphosphoundecaprenol -> [GlcNAc-(1-4)-Mur2Ac(oyl-L-Ala-gamma-D-Glu-L-Lys-D-Ala-D-Ala)]n+1-diphosphoundecaprenol + undecaprenyl diphosphate [Nakagawa 1984]

References:
[Nakagawa 1984] Nakagawa, J.; Tamaki, S.; Tomioka, S.; Matsuhashi, M. Functional biosynthesis of cell wall peptidoglycan by polymorphic bifunctional polypeptides. Penicillin-binding protein 1Bs of Escherichia coli with activities of transglycosylase and transpeptidase (1984), J. Biol. Chem., 259, 13937-13946.